Relations of Homo sapiens EAF2 in Comparative Toxicogenomics Database, through Pathway Commons
Pathway Commons computed the links between genes from records about chemicals. Many just mean that two genes share a chemical or a treatment in the cited papers.

EAF2 has its expression controlled by NOG [PMID 27188386].
EAF2 is affected by 17beta-estradiol [PMID 20660070]; 17beta-hydroxy-17-methylestra-4,9,11-trien-3-one [PMID 17010675]; 17beta-hydroxy-5alpha-androstan-3-one [PMID 29581250]; 2-palmitoylglycerol [PMID 37199045]; Aroclor 1254 [PMID 16934159]; Docetaxel [PMID 33770205]; aflatoxin B1 [PMID 21641981]; all-trans-retinoic acid [PMID 23724009, 33167477]; amiodarone [PMID 19774075]; antimycin A [PMID 33770205]; belinostat [PMID 27188386]; benzo[a]pyrene [PMID 22316170]; butanal [PMID 26079696]; caffeine [PMID 35688186]; calcitriol [PMID 16002434]; cinnamaldehyde [PMID 19524605]; cisplatin [PMID 27594783]; clothianidin [PMID 31626844]; cyclosporin A [PMID 20106945, 25562108, 27989131]; dimethyl sulfoxide [PMID 24834073]; dorsomorphin [PMID 27188386]; dutasteride [PMID 20564326]; entinostat [PMID 26272509, 27188386]; finasteride [PMID 20564326]; formaldehyde [PMID 23649840].
EAF2 is affected by mercury dibromide [PMID 26272509, 27188386]; methyl methanesulfonate [PMID 23649840]; methylisothiazolinone [PMID 31629900]; methylmercury chloride [PMID 28001369]; nickel atom [PMID 24768652, 25583101]; niclosamide [PMID 36318118]; panobinostat [PMID 33770205]; progesterone [PMID 20660070]; quercetin [PMID 21632981]; sodium dichromate [PMID 17685462]; testosterone [PMID 20564326]; valproic acid [PMID 17963808, 21427059, 23179753, 25979313, 26272509, 27188386 and 2 more]; vorinostat [PMID 27188386, 33770205].